Organism: Escherichia coli K-12 MG1655
EC: 4.3.2.7
General function: bacterial-type flagellum-dependent cell motility
Specific function: Catalyzes the cleavage glutathione into 5-oxoproline and a Cys-Gly dipeptide. Acts specifically on glutathione, but not on other gamma-glutamyl peptides.

Gene Ontology:
Function: bacterial-type flagellum-dependent cell motility; transferase activity, transferring acyl groups

Protein: Glutathione-specific gamma-glutamylcyclotransferase (chaC, b1218, UniProt P39163)